One subsystem of iY75_1357, a genome-scale metabolic model of Escherichia coli str. K-12 substr. W3110: 14 reactions and 21 genes.

- 2-Demethylmenaquinol 8 + Fumarate -> 2-Demethylmenaquinone 8 + Succinate in the cytosol. Fumarate reductase (EC 1.3.99.1), encoded by Y7U_RS21605 and Y7U_RS21610 and Y7U_RS21615 and Y7U_RS21620.
- ATP + CoA + Succinate <-> ADP + Phosphate + Succinyl-CoA in the cytosol. Succinyl-CoA synthetase (ADP-forming) (EC 6.2.1.5), encoded by sucC and Y7U_RS03785.
- Fumarate + H2O <-> L-Malate in the cytosol. Fumarase (EC 4.2.1.2), encoded by Y7U_RS08450 or fumC.
- L-Malate + O2 <-> Hydrogen peroxide + Oxaloacetate in the cytosol. Malate oxidase (EC 1.1.5.4), no gene assigned.
- Acetyl-CoA + H2O + Oxaloacetate -> Citrate + CoA + H+ in the cytosol. Citrate synthase (EC 2.3.3.16, 2.3.3.1, 2.3.3.3), encoded by gltA.
- Citrate <-> Cis-Aconitate + H2O in the cytosol. Aconitase (half-reaction A, Citrate hydro-lyase) (EC 4.2.1.3), encoded by Y7U_RS00600 or Y7U_RS06690.
- Cis-Aconitate + H2O <-> Isocitrate in the cytosol. Aconitase (half-reaction B, Isocitrate hydro-lyase) (EC 4.2.1.3), encoded by Y7U_RS00600 or Y7U_RS06690.
- Isocitrate + NADP+ <-> 2-Oxoglutarate + CO2 + NADPH in the cytosol. Isocitrate dehydrogenase (NADP) (EC 1.1.1.42), encoded by Y7U_RS05925.
- 2-Oxoglutarate + CoA + NAD+ -> CO2 + NADH + Succinyl-CoA in the cytosol. 2-Oxogluterate dehydrogenase (EC 1.2.1.52, 2.3.1.61, 1.8.1.4, 1.2.4.2), encoded by Y7U_RS00590 and Y7U_RS03770 and Y7U_RS03775.
- Citrate -> Acetate + Oxaloacetate in the cytosol. Citrate lyase (EC 4.1.3.6), encoded by (Y7U_RS03200 and Y7U_RS03205 and Y7U_RS03210) and citX.
- L-Malate + NAD+ <-> H+ + NADH + Oxaloacetate in the cytosol. Malate dehydrogenase (EC 1.1.1.37, 1.1.1.299), encoded by Y7U_RS16760.
- L-Malate + Ubiquinone-8 -> Oxaloacetate + Ubiquinol-8 in the cytosol. Malate dehydrogenase (ubiquinone 8 as acceptor), encoded by Y7U_RS11550.
- L-Malate + Menaquinone 8 -> Menaquinol 8 + Oxaloacetate in the cytosol. Malate dehydrogenase (menaquinone 8 as acceptor), encoded by Y7U_RS11550.
- Fumarate + Menaquinol 8 -> Menaquinone 8 + Succinate in the cytosol. Fumarate reductase, encoded by Y7U_RS21605 and Y7U_RS21610 and Y7U_RS21615 and Y7U_RS21620.

Subsystem: Citric Acid Cycle